Enzyme: [phosphatase 2A protein]-leucine-carboxy methyltransferase
EC 2.1.1.233
Class: Transferases > Transferring one-carbon groups > Methyltransferases
Systematic name: S-adenosyl-L-methionine:[phosphatase 2A protein]-leucine O-methyltransferase
Also called: leucine carboxy methyltransferase-1; LCMT1

## Reaction
* S-adenosyl-L-methionine + [phosphatase 2A protein]-leucine = S-adenosyl-L-homocysteine + [phosphatase 2A protein]-leucine methyl ester

## Substrates
* S-adenosyl-L-methionine; [phosphatase 2A protein]-leucine

## Products
* S-adenosyl-L-homocysteine; [phosphatase 2A protein]-leucine methyl ester

## Comment
* Methylates the C-terminal leucine of phosphatase 2A. A key regulator of protein phosphatase 2A. The methyl ester is hydrolysed by EC 3.1.1.89 (protein phosphatase methylesterase-1). Occurs mainly in the cytoplasm, Golgi region and late endosomes.

## Orthologs
* [phosphatase 2A protein]-leucine-carboxy methyltransferase (LCMT1, K18203): human LCMT1; budding yeast PPM1

## History
* EC 2.1.1.233 created 2011

## References
* De Baere I et al. Purification of porcine brain protein phosphatase 2A leucine carboxyl methyltransferase and cloning of the human homologue. Biochemistry 38:16539-47 (1999) PMID:10600115
* Tsai ML et al. The structure of human leucine carboxyl methyltransferase 1 that regulates protein phosphatase PP2A. Acta Crystallogr D Biol Crystallogr 67:14-24 (2011) PMID:21206058
